Organism: Rattus norvegicus
Source: PhosphoSitePlus regulatory sites

Modified sites with a known effect (3):
- T203 phosphorylation: HDHTGFLtEYVATRW | domain Pkinase | function: activity, induced; intracellular localization; enzymatic activity, induced | process: translation, altered; cell adhesion, induced; signaling pathway regulation; cell growth, altered | PMID 10473611; 11731096; 12163549; 12595539; 14627993; 15757502; 16368189; 19427337; 19943942; 20096547; 21357465; 21738764; 21917714; 22076135; 34475824; 8387499
- Y205 phosphorylation: HTGFLTEyVATRWYR | domain Pkinase | function: activity, induced; intracellular localization; enzymatic activity, induced | process: translation, altered; cell adhesion, induced; signaling pathway regulation; cell growth, altered | PMID 10473611; 11731096; 12163549; 14627993; 15757502; 16368189; 19427337; 19943942; 20096547; 21357465; 21738764; 21917714; 22076135; 34475824; 8387499
- T208 phosphorylation: FLTEYVAtRWYRAPE | domain Pkinase | function: enzymatic activity, induced | PMID 26658610

Protein: Mapk3 (mitogen activated protein kinase 3)
Protein type: EC 2.7.11.24; KINASE; Kinase, protein; Protein kinase, CMGC; Protein kinase, Ser/Thr (non-receptor)
UniProt: P21708
